MetaCyc pathway class: Nitrogen-Containing Secondary Compound Biosynthesis

ModelSEED biochemistry holds 750 reactions in this class.

Broader classes: Secondary Metabolite Biosynthesis

Narrower classes: (S)-reticuline biosynthesis; Alkaloid Biosynthesis; Betalaine Alkaloid Biosynthesis; Caffeine Biosynthesis; Cyanogenic Glucoside Biosynthesis; Glucosinolate Biosynthesis; Indole Alkaloid Biosynthesis; Isoquinoline and Benzylisoquinoline Alkaloid Biosynthesis; Nitrogen-Containing Glucoside Biosynthesis; Non protein Amino Acid Biosynthesis; Purine Alkaloid Biosynthesis; Pyrrolidine, Piperidine and Pyridine Alkaloid Biosynthesis; Pyrrolizidine Alkaloid Biosynthesis; Quinoline Alkaloid Biosynthesis; Quinolizidine Alkaloid Biosynthesis; Terpenoid Alkaloid Biosynthesis; Tropane Alkaloid Biosynthesis

Pathways whose reactions all fall in this class (109):
- α-cyclopiazonate biosynthesis (4 reactions)
- α-cyclopiazonate detoxification (1 reactions)
- α-solanine/α-chaconine biosynthesis (9 reactions)
- β-pyrazole-1-ylalanine biosynthesis (7 reactions)
- γ-coniciene and coniine biosynthesis (8 reactions)
- (R)-canadine biosynthesis (2 reactions)
- (S)-reticuline biosynthesis I (13 reactions)
- (S)-reticuline biosynthesis II (8 reactions)
- 3,4-dihydroxymandelonitrile β-D-glucose biosynthesis (1 reactions)
- 4'-methoxyviridicatin biosynthesis (4 reactions)
- 4-hydroxyphenylpyruvate biosynthesis (1 reactions)
- 5-N-acetylardeemin biosynthesis (3 reactions)
- acetylaszonalenin biosynthesis (3 reactions)
- acridone alkaloid biosynthesis (4 reactions)
- ajmaline and sarpagine biosynthesis (31 reactions)
- aliphatic glucosinolate biosynthesis, side chain elongation cycle (30 reactions)
- amaranthin biosynthesis (6 reactions)
- Amaryllidacea alkaloids biosynthesis (26 reactions)
- asperlicin E biosynthesis (3 reactions)
- berberine biosynthesis (5 reactions)
- beta-carboline biosynthesis (8 reactions)
- betacyanin biosynthesis (13 reactions)
- betacyanin biosynthesis (via dopamine) (6 reactions)
- betalamic acid biosynthesis (4 reactions)
- betaxanthin biosynthesis (3 reactions)
- betaxanthin biosynthesis (via dopamine) (2 reactions)
- betaxanthin biosynthesis (via dopaxanthin) (6 reactions)
- bisbenzylisoquinoline alkaloid biosynthesis (4 reactions)
- caffeine biosynthesis I (7 reactions)
- caffeine biosynthesis II (via paraxanthine) (7 reactions)
- calystegine biosynthesis (6 reactions)
- camptothecin biosynthesis (6 reactions)
- canavanine biosynthesis (5 reactions)
- capsaicin biosynthesis (7 reactions)
- capsiconiate biosynthesis (5 reactions)
- chaetoglobosin A biosynthesis (9 reactions)
- chanoclavine I aldehyde biosynthesis (5 reactions)
- chelerythrine biosynthesis (11 reactions)
- cinchona alkaloids biosynthesis (7 reactions)
- cocaine biosynthesis (9 reactions)
- colchicine biosynthesis (8 reactions)
- dehydroscoulerine biosynthesis (3 reactions)
- dhurrin biosynthesis (14 reactions)
- emetine biosynthesis (8 reactions)
- ephedrine biosynthesis (10 reactions)
- ergotamine biosynthesis (11 reactions)
- fumigaclavine biosynthesis (8 reactions)
- fumiquinazoline D biosynthesis (5 reactions)
- fumitremorgin A biosynthesis (4 reactions)
- fumitremorgin C biosynthesis (7 reactions)
- glucosinolate biosynthesis from dihomomethionine (21 reactions)
- glucosinolate biosynthesis from hexahomomethionine (14 reactions)
- glucosinolate biosynthesis from homomethionine (19 reactions)
- glucosinolate biosynthesis from pentahomomethionine (14 reactions)
- glucosinolate biosynthesis from phenylalanine (15 reactions)
- glucosinolate biosynthesis from tetrahomomethionine (14 reactions)
- glucosinolate biosynthesis from trihomomethionine (16 reactions)
- glucosinolate biosynthesis from tryptophan (21 reactions)
- glucosinolate biosynthesis from tyrosine (13 reactions)
- gramine biosynthesis (3 reactions)
- hordatine biosynthesis (2 reactions)
- hydroxycinnamic acid serotonin amides biosynthesis (9 reactions)
- hydroxycinnamic acid tyramine amides biosynthesis (5 reactions)
- hyoscyamine and scopolamine biosynthesis (9 reactions)
- L-lysine degradation I (1 reactions)
- L-tryptophan degradation VI (via tryptamine) (3 reactions)
- lampranthin biosynthesis (2 reactions)
- lathyrine biosynthesis (3 reactions)
- linamarin biosynthesis (12 reactions)
- lotaustralin biosynthesis (13 reactions)
- lupanine biosynthesis (5 reactions)
- magnoflorine biosynthesis (3 reactions)
- meleagrin biosynthesis (6 reactions)
- mimosine biosynthesis (1 reactions)
- morphine biosynthesis (21 reactions)
- N-glucosylnicotinate metabolism (2 reactions)
- N-methyl-Δ1-pyrrolinium cation biosynthesis (3 reactions)
- neoxaline biosynthesis (2 reactions)
- nicotine biosynthesis (10 reactions)
- noscapine biosynthesis (13 reactions)
- notoamide C and D biosynthesis (3 reactions)
- palmatine biosynthesis (4 reactions)
- papaverine biosynthesis (10 reactions)
- peramine biosynthesis (1 reactions)
- piperine biosynthesis (2 reactions)
- prunasin and amygdalin biosynthesis (10 reactions)
- ricinine degradation (1 reactions)
- roquefortine C biosynthesis (5 reactions)
- sanguinarine and macarpine biosynthesis (26 reactions)
- secologanin and strictosidine biosynthesis (21 reactions)
- senecionine N-oxide biosynthesis (1 reactions)
- spermidine hydroxycinnamic acid conjugates biosynthesis (9 reactions)
- stephacidin A biosynthesis (5 reactions)
- superpathway of betalain biosynthesis (39 reactions)
- superpathway of ergotamine biosynthesis (16 reactions)
- superpathway of fumitremorgin biosynthesis (11 reactions)
- superpathway of hyoscyamine and scopolamine biosynthesis (12 reactions)
- superpathway of linamarin and lotaustralin biosynthesis (25 reactions)
- superpathway of nicotine biosynthesis (13 reactions)
- superpathway of roquefortine, meleagrin and neoxaline biosynthesis (13 reactions)
- taxiphyllin biosynthesis (13 reactions)
- terrequinone A biosynthesis (7 reactions)
- theobromine biosynthesis I (6 reactions)
- theobromine biosynthesis II (via xanthine) (3 reactions)
- trigonelline biosynthesis (1 reactions)
- tryptoquialanine biosynthesis (9 reactions)
- vindoline and vinblastine biosynthesis (19 reactions)
- viridicatin biosynthesis (4 reactions)
- willardiine and isowillardiine biosynthesis (2 reactions)